Candidate Drosophila melanogaster genes, from OCR of the figure and alias matching: Toll-7, Akt, tor, mTor

Caption: RNA viruses often encode structured RNAs or produce double‑stranded RNA (dsRNA) intermediates. Some DNA viruses produce convergent transcripts that form dsRNAs and also transcribe structured RNAs. These RNAs are recognized and cleaved by Dicer‑2 to form virus‑derived small interfering RNAs (siRNAs), which are loaded into an Argonaute 2‑containing RNA‑induced silencing complex (RISC) to silence viral expression. Dicer‑2 also initiates the transcription of antiviral genes through an as‑yet‑unidentified pathway. Endogenous retrotransposon‑encoded reverse transcriptase can generate viral‑derived cDNA, which can be further transcribed and amplify the RNA interference (RNAi) response. Another RNAi pathway, the PIWI‑interacting RNA (piRNA) pathway, protects the cell from endogenous mobile genetic elements, especially those in the germ line. In addition to these nucleic‑acid‑triggered responses, some viruses can be directly sensed by Toll‑7 to induce antiviral autophagy dependent on the conserved AKT pathway involving phosphoinositide 3‑kinase (PI3K) and target of rapamycin (Tor).
Paper: Immunity in Drosophila melanogaster — from microbial recognition to whole- organism physiology. Nicolas Buchon, et al. Nat Rev Immunol. 2014 Dec;14(12):796-810. PMC6190593, F3
Pathway figure: Immunity in Drosophila melanogaster — from microbial recognition to whole- organism physiology
